gentamicin B (cpd24222) in ModelSEED biochemistry

formula C19H42N4O10, charge 4, mass 482.0; SMILES C[NH2+][C@@H]1[C@@H](O)[C@@H](O[C@@H]2[C@@H](O)[C@H](O[C@H]3O[C@H](C[NH3+])[C@@H](O)[C@H](O)[C@H]3O)[C@@H]([NH3+])C[C@H]2[NH3+])OC[C@]1(C)O; InChIKey RHRAMPXHWHSKQB-GGEUKFTFSA-R

Synonyms: gentamycin B

MetaCyc CPD-14217

Formed in:
- H2O [inside] + ATP [inside] + gentamicin B [inside] => ADP [inside] + Phosphate [inside] + H+ [inside] + gentamicin B [outside] (rxn18833, EC 3.6.3.44)